Relations of Homo sapiens MRGPRX2 in Comparative Toxicogenomics Database, through Pathway Commons
Pathway Commons computed the links between genes from records about chemicals. Many just mean that two genes share a chemical or a treatment in the cited papers.

MRGPRX2 changes the state of CCL2 [PMID 34826398]; CXCL8 [PMID 34826398]; HEXB [PMID 32871113]; OGA [PMID 31132327]; TNF [PMID 34826398]; TPSB2 [PMID 34826398].
MRGPRX2 is affected by (+)-catechin [PMID 24763279]; CGP 52608 [PMID 28238834]; benzo[a]pyrene [PMID 27901495]; dextromethorphan; doxorubicin [PMID 29803840]; methotrexate [PMID 17400583, 24449571]; sodium arsenite [PMID 25879800].
MRGPRX2 is in a complex with RORA.